ACAN: pathway-derived functional interactions
Reactome functional interaction network. Organism: Homo sapiens.

ACAN is acted on by [catalysis] ADAMTS4, ADAMTS5, B3GNT2, B3GNT3, B3GNT4, B3GNT7, B4GALT1, B4GALT2, B4GALT3, B4GALT4, B4GALT5, B4GALT6, B4GAT1, CHST1, CHST2, CHST5, CHST6, HTRA1, MMP1, MMP12, MMP13, MMP2, MMP3, MMP7, MMP9, ST3GAL1, ST3GAL2, ST3GAL3, ST3GAL4, ST3GAL6.
ACAN is acted on by [expression control] SP1, TFAP2A.
ACAN is functionally linked, without direction, to [same complex, shared input] COMP, HAPLN1, TNC, TNR.